CAZyme families acting on cellulose;chitin
==========================================

Family to substrate map curated by dbCAN from CAZy.

CBM3: Modules of approx. 150 residues found in bacterial enzymes. The cellulose-binding function has been demonstrated in many cases. In one instance binding to chitin has been reported.; acts on cellulose,chitin
CBM1: Modules of approx. 40 residues found almost exclusively in fungi. The cellulose-binding function has been demonstrated in many cases, and appears to be mediated by three aromatic residues separated by about 10.4 angstrom and which form a flat surface. The only non-fungal occurence of CBM1 is in an algal non-hydrolytic polysaccharide-binding protein which is composed of four repeated CBM1 modules. Binding to chitin has been demonstrated in one case.; acts on cellulose, chitin